MNXR97117: Diacylglycerol phosphate kinase (homo sapiens, C16:0, C18:2)

Reaction: Diacylglycerol (homo sapiens, C16:0, C18:2) + ATP = Phosphatidic acid (homo sapiens, C16:0, C18:2) + ADP
Not balanced or not checked.

The same reaction in each source database:
- BiGG DAGK_hs_16_0_18_2 (Diacylglycerol phosphate kinase (homo sapiens, C16:0, C18:2)): ATP C10H12N5O13P3 + Diacylglycerol (homo sapiens, C16:0, C18:2) = ADP C10H12N5O10P2 + H+ + Phosphatidic acid (homo sapiens, C16:0, C18:2)
